Oas1b (MGI:MGI:97430)
GO-CAM causal activity model. Organism: Mus musculus.

Annotated activities:
- Oas1b has double-stranded RNA binding [direct assay: PMID 12396720]
- Oas1b acts causally upstream of or within response to virus [direct assay: PMID 12080145]